Organism: Clavibacter michiganensis subsp. michiganensis (strain NCPPB 382)

Sub-pathway: L-glutamate 5-semialdehyde from L-glutamate
Step 1 of 2: Glutamate 5-kinase, gene proB (CMM_1492), UniProt A5CR33, EC 2.7.2.11
  L-glutamate + ATP = L-glutamyl 5-phosphate + ADP [RHEA:14877]
  Location: Cytoplasm
  Function: Catalyzes the transfer of a phosphate group to glutamate to form L-glutamate 5-phosphate.
  Evidence for the pathway: by sequence model
Step 2 of 2: Gamma-glutamyl phosphate reductase, gene proA (CMM_1493), UniProt A5CR34, EC 1.2.1.41
  L-glutamate 5-semialdehyde + phosphate + NADP(+) = L-glutamyl 5-phosphate + NADPH + H(+) [RHEA:19541]
  Location: Cytoplasm
  Function: Catalyzes the NADPH-dependent reduction of L-glutamate 5-phosphate into L-glutamate 5-semialdehyde and phosphate. The product spontaneously undergoes cyclization to form 1-pyrroline-5-carboxylate.
  Evidence for the pathway: by sequence model

Pathway: L-proline biosynthesis (amino-acid biosynthesis) in Clavibacter michiganensis subsp. michiganensis (strain NCPPB 382).
